EC 1.14.14.63: beta-amyrin 16beta-monooxygenase

Other names: CYP716A141
Class: Oxidoreductases (EC 1.-.-.-) > Acting on paired donors, with incorporation or reduction of molecular oxygen. The oxygen incorporated need not be derived from O2 (EC 1.14.-.-) > With reduced flavin or flavoprotein as one donor, and incorporation of one atom of oxygen (EC 1.14.14.-)
Reaction catalysed:
- beta-amyrin + reduced [NADPH--hemoprotein reductase] + O2 = maniladiol + oxidized [NADPH--hemoprotein reductase] + H2O + H(+)
Rhea reactions: beta-amyrin + reduced [NADPH--hemoprotein reductase] + O2 = maniladiol + oxidized [NADPH--hemoprotein reductase] + H2O + H(+) (RHEA:55440); oleanolate + reduced [NADPH--hemoprotein reductase] + O2 = cochalate + oxidized [NADPH--hemoprotein reductase] + H2O + H(+) (RHEA:55444)
Comments:
- A cytochrome P450 (heme-thiolate) protein isolated from the plant Platycodon grandiflorus (baloon flower).
- The enzyme is also able to oxidize oleanolic acid to cochalic acid.
Cofactors recorded on its proteins: heme (1)

Swiss-Prot proteins (1 in 1 organisms):
- Platycodon grandiflorus (Balloon flower) (Campanula grandiflora): CYP716A141 (A0A1I9Q5Z0)
